EPS8: innate immunity interactions
Curated in InnateDB. Organism: Homo sapiens.

- CTTN physically associates with EPS8 (physical association). coimmunoprecipitation, epithelial cell, carcinoma cell line, PMID 11439336